Relations of Homo sapiens FEM1A in Comparative Toxicogenomics Database, through Pathway Commons
This database curates links between chemicals and genes. Its gene-to-gene pairs are inferred by rule, often only because both genes are linked to the same chemical, so the cited papers may not show a direct effect.

FEM1A has its expression controlled by INS [PMID 28628672].
FEM1A is affected by (-)-epigallocatechin 3-gallate [PMID 22079256]; 2-methylcholine [PMID 21179406]; 3-isobutyl-1-methyl-7H-xanthine [PMID 28628672]; 4,4'-sulfonyldiphenol [PMID 28628672]; N(alpha)-methyl-L-tryptophan [PMID 31054353]; aristolochic acid A [PMID 33212167]; atrazine [PMID 22378314]; benzo[a]pyrene [PMID 27901495]; bisphenol F [PMID 28628672]; cyclosporin A [PMID 25562108]; cylindrospermopsin [PMID 24921660]; dexamethasone [PMID 28628672]; dicrotophos [PMID 28302478]; indometacin [PMID 28628672]; potassium chromate [PMID 22079256]; silicon dioxide [PMID 25895662]; sunitinib [PMID 31533062]; trichostatin A [PMID 28542535]; valproic acid [PMID 29154799].